ZNF506 (Homo sapiens): relations recorded in Comparative Toxicogenomics Database

ZNF506 is affected by 2-palmitoylglycerol [PMID 37199045]; Delta(9)-tetrahydrocannabinol [PMID 16597638]; N(alpha)-methyl-L-tryptophan [PMID 31054353]; aflatoxin B1 [PMID 21641981]; benzo[a]pyrene [PMID 27901495]; bisphenol A [PMID 31601247]; cinnamaldehyde [PMID 19524605]; cisplatin [PMID 27392435, 27594783]; doxorubicin [PMID 29803840]; ethyl methanesulfonate [PMID 23649840]; formaldehyde [PMID 20655997, 23649840]; lead(0) [PMID 19921347]; methyl methanesulfonate [PMID 23649840]; nickel sulfate [PMID 22714537]; ozone [PMID 35430440]; potassium chromate [PMID 22714537]; sodium arsenite [PMID 29319823, 34032870]; valproic acid [PMID 23179753, 25979313, 28001369].